RPL25 (SGD:S000005487)
GO-CAM causal activity model. Organism: Saccharomyces cerevisiae S288C.

Annotated activities:
- RPL25 has RNA binding [PMID 8028007]
- RPL25 acts in cytoplasmic translation [PMID 11983894]
- RPL25 acts in ribosomal large subunit assembly [PMID 8028007]
- RPL25 has structural constituent of ribosome [PMID 11983894]
Other statements:
- RPL25 (part of cytosolic large ribosomal subunit) [PMID 11983894]
- RPL25 (part of preribosome, large subunit precursor) [PMID 23268442]